Possible Homo sapiens genes, matched automatically to the figure's text: PFKL, PDX1, ARG1, GOT2, MDH2

Caption: Schematic diagram of DEGs involved in glycolysis, the TCA cycle, pyruvate metabolism, pentose phosphate pathway, amino acid biosynthesis, and vitamin C biosynthesis pathway. The numbers indicate the values of the ratios of the expression levels in VTC2 vs. BY4741. Red indicates significant up-regulation. Green indicates significant down-regulation. Black indicates non-significant change. Purple indicates the genes introduced exogenously.
Paper: Construction of synthetic microbial consortia for 2-keto-L-gulonic acid biosynthesis. Yan Wang, et al. Synth Syst Biotechnol. 2022 Mar;7(1):481-489. PMC8671096, F2
Pathway figure: Construction of synthetic microbial consortia for 2-keto-L-gulonic acid biosynthesis
